L-methionine biosynthesis via de novo pathway in Aspergillus nidulans (strain FGSC A4 / ATCC 38163 / CBS 112.46 / NRRL 194 / M139) (Emericella nidulans)

Class: Amino-acid biosynthesis

Sub-pathway: L-homoserine from L-aspartate
Step 3 of 3: Homoserine dehydrogenase, gene AN2882, UniProt Q5B998, EC 1.1.1.3
  L-aspartate 4-semialdehyde + NADPH + H(+) => L-homoserine + NADP(+) [RHEA:15761]
  L-aspartate 4-semialdehyde + NADH + H(+) => L-homoserine + NAD(+) [RHEA:15757]
  Cofactors: a metal cation
  Function: Catalyzes the conversion of L-aspartate-beta-semialdehyde (L-Asa) to L-homoserine (L-Hse), the third step in the biosynthesis of amino acids that derive from aspartate (the aspartate family of amino acids), including methionine and threonine, the latter of which is a precursor to isoleucine; production of homoserine leads to a branch-point in the pathway as it can either be O-phosphorylated for processing to threonine, or O-acylated for processing to methionine.
  Evidence for the pathway: by similarity

Sub-pathway: O-acetyl-L-homoserine from L-homoserine
Step 1 of 1: Homoserine O-acetyltransferase, gene metE, UniProt Q9Y875, EC 2.3.1.31
  L-homoserine + acetyl-CoA => O-acetyl-L-homoserine + CoA [RHEA:13701]
  Function: Commits homoserine to the methionine biosynthesis pathway by catalyzing its O-acetylation.
  Evidence for the pathway: by similarity

Sub-pathway: L-homocysteine from O-acetyl-L-homoserine
Member: Homocysteine synthase, gene cysD, UniProt P50125, EC 2.5.1.49
  O-acetyl-L-homoserine + methanethiol = L-methionine + acetate + H(+) [RHEA:10048] PMID:6381643
  O-acetyl-L-homoserine + hydrogen sulfide = L-homocysteine + acetate [RHEA:27822]
  Cofactors: pyridoxal 5'-phosphate
  Location: Cytoplasm
  Evidence for the pathway: curator inference (PMID:6381643)
